The DUF3592 or PF12158 (DUF3592) Family (TC 9.B.122)

Transporter Classification Database family. Class 9: Incompletely Characterized Transport Systems; subclass 9.B: Putative transport proteins. 5 transport systems.

9.B.122.1.1  The DUF3592 family protein, YmfA (putative inner membrane protein; 153aas; 2TMSs)
  Example: YmfA of E. coli (P75962) [Bacteria]
  Protein: ymfA (P75962) - Inner membrane protein YmfA - Escherichia coli (strain K12) - 2 TMS - Cell inner membrane / Multi-pass membrane protein
  PMIDs: 8905232, 9278503, 16738553, 15919996
  Pfam: PF12158

9.B.122.1.2  Hypothetical protein (250aas; 2 TMSs)
  Example: HP of Cyanothece sp. PCC7424 (B7KL58) [Cyanobacteria]
  Protein: B7KL58 - Putative uncharacterized protein - Cyanothece sp. (strain PCC 7424) - 3 TMS
  Pfam: PF12158

9.B.122.1.3  Hypothetical protein (232aas; 2 TMSs)
  Example: HP of Flavobacterium johnsoniae (A5FB62) [Flavobacteria]
  Protein: FJOH_RS23520 (A5FB62) - Putative uncharacterized protein - Flavobacterium johnsoniae (strain ATCC 17061 / DSM 2064 / UW101) - 2 TMS
  Pfam: PF12158

9.B.122.1.4  Hypothetical protein (233aas; 2 TMSs)
  Example: HP of Clostridium thermocellum (D1NQT2) [Firmicutes]
  Protein: D1NQT2 - Putative uncharacterized protein - Clostridium thermocellum JW20 - 3 TMS
  Pfam: PF12158

9.B.122.2.1  Hypothetical protein (141aas; 2TMSs)
  Example: HP of Streptomyces avermitilis (Q82QI0) [Actinobacteria]
  Protein: Q82QI0 - Putative uncharacterized protein - Streptomyces avermitilis - 2 TMS
  PMIDs: 11572948, 12692562
  Pfam: PF12158